Pathway figure: Overview of the Sec translocation pathway
Paper: Secretome of obligate intracellular Rickettsia. Joseph J. Gillespie, et al. FEMS Microbiol Rev. 2015 Jan;39(1):47-80. PMC4344940, F2
Text mining of the figure suggests these Homo sapiens genes: UCN2, WDTC1, TF, IRF6

Caption: Overview of the Sec translocation pathway. (a) Via the YidC insertase, some membrane proteins localize to the IM independent of the Sec translocon, either dependent or independent of the signal recognition particle (SRP) (center, dashed arrows). Competitive binding of the ribosome nascent chain (RNC) between SRP (left, co-translational translocation, or CTT) and trigger factor (TF) (right, post-translational translocation, or PTT) leads to diverse translocation mechanisms in most Gram-negative bacteria, including Rickettsia spp. Steps for these diverse pathways are superficially similar: (1) In binding, SRP (Ffh plus the 4.5S rRNA gene) binds strongly hydrophobic NT sequences of nascent polypeptides and halts further translation (CTT), or less hydrophobic polypeptides emerging from the ribosome are bound by TF until termination of translation, whereby the SecB chaperone binds the unfolded polypeptide and keeps it in a translocation competent state (PTT); (2) in targeting, the SRP/RNC complex is localized to the IM receptor FtsY, which itself binds the SecYEG complex (CTT), or SecB-bound preproteins are delivered to the SecA ATPase located on the cytosolic side of the Sec translocon (PTT); (3) in translocation, the RNC complex is transferred (with GTP hydrolysis) to SecYEG, where translation provides the force needed to translocate the preprotein to the PP (CTT), or SecA (with ATP hydrolysis) threads the substrate through the SecYEG channel, with the SecDF complex providing a regulatory role (PTT); (4) in SS processing, nonlipoproteins from both pathways are typically processed at their NT secretion signals (SS) by SPase I (LepB), although SSs of IM proteins are rarely processed; and (5) in subcellular localization, nonlipoproteins from both pathways are delivered to their cell envelope destinations (IM, PP, OM) or potentially further translocated out of the bacterial cell. NOTE: Dominant pathways for IM (CTT, orange arrows) and PP/OM (PTT, green arrows) proteins are distinguished. SecA-mediated insertion of large periplasmic loops of IM proteins of the CTT pathway is illustrated (blue arrow). (b) After translocation via the Sec translocon, the ‘lipobox’ within the SS of lipoproteins mediates the following pathway: (1) addition by lipoprotein diacylglyceryl transferase (Lgt) of a diacylglyceryl moiety to a conserved Cys residue within the lipobox; (2) cleavage by SPase II (Lsp) of the NT residues adjacent to the modified Cys; (3) addition by lipoprotein N-acyl transferase (Lnt) of a second amide-linked fatty acid to the NT Cys residue; (4) insertion of some lipoproteins into the IM or transfer of OM lipoproteins to the Lol system; (5) release of OM lipoproteins from the LolCDE complex (with ATP hydrolysis) upon binding by the chaperone LolA; and (6) OM lipoprotein insertion into the OM, which is mediated in some bacteria by the assembly factor LolB. NOTE: LolE and LolB (colored black) homologs are not encoded within Rickettsia genomes; all other illustrated components of the Sec translocon and lipoprotein pathway are present in Rickettsia spp. (Table S1).
